Pathway figure: Pathway to chronic rapamycin therapy in prostate cancerModel: Chronic mTORC1 inhibition delays of PCa progression from active surveillance
Paper: mTOR Inhibitors for Treatment of Low-Risk Prostate Cancer. Michael A. Liss, et al. Med Hypotheses. ;117:63-68. PMC6902872, F1
Possible Homo sapiens genes, matched automatically to the figure's text: MTOR, EIF4E, EEF2
Possible Mus musculus genes, matched automatically to the figure's text: Mtor, Eif4e, Eef2, oh

Caption: Pathway to chronic rapamycin therapy in prostate cancerModel: Chronic mTORC1 inhibition delays of PCa progression from active surveillance. mTORC1 and its downstream effectors promote tumor-cell growth (progression) in response to anabolic stimuli. Chronic inhibition of mTORC1 by drugs such as rapamycin would theoretically reduce the probability of conversion to Hi-grade PCa.
